# Insulin-like growth factor receptor type 2 (UniProt Q95M44, BMDBP01897, locus 9q27-q28)

Organism: Bos taurus
Type: enzyme
General function: Involved in glycoprotein binding

## Associated metabolites
D-Mannose